Precision Nutrition Algorithm for Cancer
Engineered diets to improve cancer outcomes. Marcus D. Goncalves, et al. Curr Opin Biotechnol. ;70:29-35. PMC8702371, F3

In this algorithm, tumor tissue types are further delineated using histologic and molecular features that have data supporting their use in animal models and early phase clinical studies. Breast cancer is first delineated by the presence of alterations in the PI3K pathway, which are predicted to grow in response to systemic insulin. The treatment of these tumors, and endometroid subtypes of endometrial cancer that also have high PI3K activity, should be paired with a very low carbohydrate diet (VLCD). Other types of breast cancer may respond best to combination therapies using the fasting mimicking diet (FMD) or low fat diets (LFD). We speculate that this paradigm can also be used for prostate cancer and glioblastoma, however the specific subtypes that respond well to each diet have not been demonstrated. APC-mutated colorectal cancers develop and progress in response to a variety of dietary components like red meat, processed meat, fructose-containing sugars, and low fiber diets so a plant-based whole food (PBWF) approach may be best in this setting. PIK3CA: gene for phosphatidylinositol 3-kinase p110 alpha; PTEN: gene for Phosphatase and tensin homolog; APC: gene for adenomatous polyposis coli; FMD: fasting mimicking diet; LFD: low fat diet; VLCD: very low carbohydrate diet; PBWF: plant-based whole food diet.

Text mining of the figure suggests these Homo sapiens genes: PIK3CA, PTEN, APC
Text mining of the figure suggests these Mus musculus genes: Pik3ca, Pten, Apc
